chorismate mutase
Rhea reaction RHEA:13897

Enzyme classification: EC 5.4.99.5, chorismate mutase
Equation: chorismate = prephenate
Left side:
- chorismate [chorismate(2−)]: CHEBI:29748; formula C10H8O6, charge -2; SMILES C=C(O[C@@H]1C=C(C(=O)[O-])C=C[C@H]1O)C(=O)[O-]
Right side:
- prephenate [(1s,4s)-prephenate(2−)]: CHEBI:29934; formula C10H8O6, charge -2; SMILES O=C([O-])C(=O)C[C@]1(C(=O)[O-])C=C[C@@H](O)C=C1
Reaction SMILES (left to right): C=C(O[C@@H]1C=C(C(=O)[O-])C=C[C@H]1O)C(=O)[O-]>>[H][C@]1(O)C=C[C@@](CC(=O)C(=O)[O-])(C(=O)[O-])C=C1
Status: approved, chemically balanced.
Gene Ontology function: GO:0004106 chorismate mutase activity
Cross-references: EcoCyc CHORISMATEMUT-RXN; MetaCyc CHORISMATEMUT-RXN; KEGG R01715

Enzymes curated in Swiss-Prot (50 proteins, 33 organisms):
- Arabidopsis thaliana (Mouse-ear cress): CM1, Chorismate mutase 1, chloroplastic (P42738; experimental; PMID:10564818, PMID:25160622, PMID:8953244); CM3, Chorismate mutase 3, chloroplastic (Q9C544; experimental; PMID:10564818, PMID:25160622); CM2, Chorismate mutase 2 (Q9S7H4; experimental; PMID:10564818, PMID:25160622, PMID:8953244)
- Aspergillus nidulans (strain FGSC A4 / ATCC 38163 / CBS 112.46 / NRRL 194 / M139) (Emericella nidulans): aroC, Chorismate mutase (G5EB37; physiological direction left-to-right; experimental; PMID:10428795)
- Bacillus subtilis (strain 168): aroH, Chorismate mutase AroH (P19080; physiological direction left-to-right; experimental; PMID:2105742); aroA, Protein AroA(G) (P39912)
- Enterobacter agglomerans (Erwinia herbicola) (Pantoea agglomerans): aroQ, Monofunctional chorismate mutase (P42517; experimental; PMID:8335631); pheA, Bifunctional chorismate mutase/prephenate dehydratase (Q02286; by similarity); tyrA, T-protein (Q02287)
- Erysiphe quercicola (Hevea powdery mildew): CMU, Chorismate mutase (A0A5B8NIM2; physiological direction left-to-right; experimental; PMID:33010586)
- Escherichia coli (strain K12): tyrA, T-protein (P07023); pheA, Bifunctional chorismate mutase/prephenate dehydratase (P0A9J8; experimental; PMID:4261395)
- Methanocaldococcus jannaschii (strain ATCC 43067 / DSM 2661 / JAL-1 / JCM 10045 / NBRC 100440) (Methanococcus jannaschii): aroQ, Chorismate mutase (Q57696; experimental; PMID:9665711)
- Mycobacterium tuberculosis (strain ATCC 25618 / H37Rv): mbtI, Salicylate synthase (P9WFX1; experimental; PMID:17240979); Rv1885c, Secreted chorismate mutase (P9WIB9; physiological direction left-to-right; experimental; PMID:15654876, PMID:15737998); Rv0948c, Intracellular chorismate mutase (P9WIC1; experimental; PMID:15737998, PMID:18727669, PMID:19556970)
- Mycolicibacterium smegmatis (strain ATCC 700084 / mc(2)155) (Mycobacterium smegmatis): MSMEG_2111, Secreted chorismate mutase (A0QU81; physiological direction left-to-right; experimental; PMID:17965159); MSMEG_5536, Intracellular chorismate mutase (A0R3N5; experimental; PMID:17965159)
- Mycosarcoma maydis (Corn smut fungus) (Ustilago maydis): CMU1, Secreted chorismate mutase (A0A0D1DWQ2; physiological direction left-to-right; experimental; PMID:21976020, PMID:30651637)
- Petunia hybrida (Petunia): CM1, Chorismate mutase 1, chloroplastic (D2CSU4; experimental; PMID:19811620); CM2, Chorismate mutase 2 (D2CSU5; experimental; PMID:19811620)
- Pichia angusta (Yeast) (Hansenula polymorpha): ARO7, Chorismate mutase (Q9P4D8; physiological direction left-to-right; experimental; PMID:10894726)
- Pseudomonas aeruginosa (strain ATCC 15692 / DSM 22644 / CIP 104116 / JCM 14847 / LMG 12228 / 1C / PRS 101 / PAO1): pchB, Isochorismate pyruvate lyase (Q51507; experimental; PMID:11937513, PMID:19432488, PMID:21751784); aroQ, Monofunctional chorismate mutase (Q9HU05; experimental; PMID:11532214); pheA, Bifunctional chorismate mutase/prephenate dehydratase (Q9HZ67; by similarity)
- Saccharomyces cerevisiae (strain ATCC 204508 / S288c) (Baker's yeast): ARO7, Chorismate mutase (P32178; physiological direction left-to-right; experimental; PMID:10428795, PMID:10894726, PMID:2187528, PMID:2646272, PMID:31498992, PMID:9642265)
- Salmonella typhimurium: aroQ, Monofunctional chorismate mutase (Q93LJ4; experimental; PMID:11532214)
- Stutzerimonas stutzeri (Pseudomonas stutzeri): pheA, Bifunctional chorismate mutase/prephenate dehydratase (P27603; experimental; PMID:1919506)
- Thermus thermophilus: aroH, Chorismate mutase AroH (Q84FH6; physiological direction left-to-right; experimental; PMID:14727008)
- Yersinia pestis: pheA2, Secreted chorismate mutase (Q7CHH5; physiological direction left-to-right; experimental; PMID:18727669)
- Zea mays (Maize): CM1, Chorismate mutase 1, chloroplastic (B4FNK8; by sequence model); CM2, Chorismate mutase 2, cytosolic (B4FUP5; experimental; PMID:21976020)
- Aquifex aeolicus (strain VF5): pheA, Bifunctional chorismate mutase/prephenate dehydratase (O67085; by similarity)
- Buchnera aphidicola subsp. Acyrthosiphon pisum (strain APS) (Acyrthosiphon pisum symbiotic bacterium): pheA, Bifunctional chorismate mutase/prephenate dehydratase (P57472; by similarity)
- Buchnera aphidicola subsp. Baizongia pistaciae (strain Bp): pheA, Bifunctional chorismate mutase/prephenate dehydratase (Q89AE5; by similarity)
- Buchnera aphidicola subsp. Schizaphis graminum (strain Sg): pheA, Bifunctional chorismate mutase/prephenate dehydratase (Q8K9F8; by similarity)
- Escherichia coli O157:H7: pheA, Bifunctional chorismate mutase/prephenate dehydratase (P0A9J9; by similarity)
- Haemophilus influenzae (strain ATCC 51907 / DSM 11121 / KW20 / Rd): pheA, Bifunctional chorismate mutase/prephenate dehydratase (P43900; by similarity); tyrA, T-protein (P43902)
- Mycobacterium bovis (strain ATCC BAA-935 / AF2122/97): BQ2027_MB0973C, Intracellular chorismate mutase (P64768; by similarity); mbtI, Salicylate synthase (Q7TYQ1; by similarity)
- Mycobacterium tuberculosis (strain CDC 1551 / Oshkosh): mbtI, Salicylate synthase (P9WFX0; by similarity); MT1933, Secreted chorismate mutase (P9WIB8; physiological direction left-to-right; by similarity); MT0975, Intracellular chorismate mutase (P9WIC0; by similarity)
- Mycolicibacterium paratuberculosis (strain ATCC BAA-968 / K-10) (Mycobacterium paratuberculosis): mbtI, Salicylate synthase (Q73XV3; by similarity)
- Neisseria gonorrhoeae (strain ATCC 700825 / FA 1090): pheA, Bifunctional chorismate mutase/prephenate dehydratase (Q9ZHY3; by similarity)
- Schizosaccharomyces pombe (strain 972 / ATCC 24843) (Fission yeast): aro7, Chorismate mutase (O13739; physiological direction left-to-right; by similarity)
- Shewanella oneidensis (strain ATCC 700550 / JCM 31522 / CIP 106686 / LMG 19005 / NCIMB 14063 / MR-1): tyrA, T-protein (Q8EH68)
- Shigella flexneri: pheA, Bifunctional chorismate mutase/prephenate dehydratase (P0A9K0; by similarity)
- Trichoderma parareesei (Filamentous fungus): ARO7, Chorismate mutase (A0A0S0FTT9; physiological direction left-to-right; curator inference; PMID:26579090)

Literature: PMID:17240979, PMID:14323651, PMID:4962500
